diallyl trisulfide
Mus musculus, Comparative Toxicogenomics Database, MeSH C042577

Diallyl trisulfide results in decreased expression of protein:
- Cebpa, Cebpb, Pparg (PMID 22137902)
- Ar (PMID 19622577)
- Tardbp (PMID 30317421)
- Xiap (PMID 21411500)

Diallyl trisulfide results in decreased expression of mRNA:
- Cebpa, Cebpb, Pparg (PMID 22137902)
- Ar (PMID 19622577)
- Foxp3 (PMID 20979868)

Diallyl trisulfide results in increased expression of protein:
- Hmox1, Nqo1 (PMID 24489685)
- Birc5 (PMID 21411500)

Diallyl trisulfide results in increased phosphorylation of protein:
- Mapk1, Mapk3 (PMID 22137902)

Diallyl trisulfide results in increased localization of protein:
- Nfe2l2 (PMID 30317421)

Diallyl trisulfide results in decreased activity of protein:
- Pparg (PMID 22137902)

Interactions in context:
- diallyl trisulfide inhibits the reaction [[Lipopolysaccharides co-treated with Uric Acid] promotes the reaction [PYCARD protein binds to CASP1 protein binds to IL1B protein binds to NLRP3 protein]] (PMID 36796188)
- diallyl trisulfide inhibits the reaction [[Lipopolysaccharides co-treated with Uric Acid] results in increased secretion of CASP1 protein] (PMID 36796188)
- diallyl trisulfide results in decreased expression of [CEBPA protein co-treated with CEBPB protein co-treated with PPARG protein] (PMID 22137902)
- [diallyl trisulfide results in decreased expression of [CEBPA protein co-treated with CEBPB protein co-treated with PPARG protein]] which results in decreased expression of FASN (PMID 22137902)
- [diallyl trisulfide results in decreased expression of [CEBPA protein co-treated with CEBPB protein co-treated with PPARG protein]] which results in increased abundance of Lipids (PMID 22137902)
- diallyl trisulfide inhibits the reaction [[Lipopolysaccharides co-treated with Uric Acid] results in increased expression of HIF1A mRNA] (PMID 36796188)
- NFE2L2 gene mutant form inhibits the reaction [diallyl trisulfide results in increased expression of HMOX1 protein] (PMID 24489685)
- diallyl trisulfide results in decreased expression of and results in decreased secretion of IL10 protein (PMID 20979868)
- diallyl trisulfide inhibits the reaction [[Lipopolysaccharides co-treated with Uric Acid] results in increased expression of and results in increased secretion of IL1B protein] (PMID 36796188)
- diallyl trisulfide inhibits the reaction [[Lipopolysaccharides co-treated with Uric Acid] results in increased expression of IL1B mRNA] (PMID 36796188)
- diallyl trisulfide inhibits the reaction [Lipopolysaccharides results in increased expression of and results in increased secretion of IL1B protein] (PMID 25500681)
- diallyl trisulfide inhibits the reaction [Lipopolysaccharides results in increased expression of IL1B mRNA] (PMID 25500681)
- [ethyl 6-(N-(2-chloro-4-fluorophenyl)sulfamoyl)cyclohex-1-ene-1-carboxylate co-treated with diallyl trisulfide] inhibits the reaction [Lipopolysaccharides results in increased expression of IL1B mRNA] (PMID 25500681)
- ethyl 6-(N-(2-chloro-4-fluorophenyl)sulfamoyl)cyclohex-1-ene-1-carboxylate promotes the reaction [diallyl trisulfide inhibits the reaction [Lipopolysaccharides results in increased secretion of IL1B protein]] (PMID 25500681)
- 2-(2-amino-3-methoxyphenyl)-4H-1-benzopyran-4-one inhibits the reaction [diallyl trisulfide results in increased phosphorylation of MAPK1 protein] (PMID 22137902)
- 2-(2-amino-3-methoxyphenyl)-4H-1-benzopyran-4-one inhibits the reaction [diallyl trisulfide results in increased phosphorylation of MAPK3 protein] (PMID 22137902)
- diallyl trisulfide inhibits the reaction [Lipopolysaccharides results in increased expression of MYD88 protein] (PMID 25500681)
- diallyl trisulfide results in increased expression of and affects the localization of NFE2L2 protein (PMID 24489685)
- diallyl trisulfide inhibits the reaction [[Lipopolysaccharides co-treated with Uric Acid] affects the localization of NLRP3 protein] (PMID 36796188)
- diallyl trisulfide inhibits the reaction [Lipopolysaccharides results in increased expression of NOS2 mRNA] (PMID 25500681)
- ethyl 6-(N-(2-chloro-4-fluorophenyl)sulfamoyl)cyclohex-1-ene-1-carboxylate promotes the reaction [diallyl trisulfide inhibits the reaction [Lipopolysaccharides results in increased expression of NOS2 protein]] (PMID 25500681)
- diallyl trisulfide inhibits the reaction [[Lipopolysaccharides co-treated with Uric Acid] results in increased expression of NOX3 mRNA] (PMID 36796188)
- diallyl trisulfide inhibits the reaction [[Lipopolysaccharides co-treated with Uric Acid] results in increased expression of NOX3 protein] (PMID 36796188)
- diallyl trisulfide inhibits the reaction [[Lipopolysaccharides co-treated with Uric Acid] results in increased expression of NOX4 mRNA] (PMID 36796188)
- diallyl trisulfide inhibits the reaction [[Lipopolysaccharides co-treated with Uric Acid] results in increased expression of NOX4 protein] (PMID 36796188)
- 2-(2-amino-3-methoxyphenyl)-4H-1-benzopyran-4-one inhibits the reaction [diallyl trisulfide results in decreased expression of and results in decreased activity of PPARG protein] (PMID 22137902)
- diallyl trisulfide inhibits the reaction [Lipopolysaccharides results in increased expression of PTGS2 mRNA] (PMID 25500681)
- ethyl 6-(N-(2-chloro-4-fluorophenyl)sulfamoyl)cyclohex-1-ene-1-carboxylate promotes the reaction [diallyl trisulfide inhibits the reaction [Lipopolysaccharides results in increased expression of PTGS2 protein]] (PMID 25500681)
- diallyl trisulfide inhibits the reaction [[Lipopolysaccharides co-treated with Uric Acid] promotes the reaction [PYCARD protein binds to PYCARD protein]] (PMID 36796188)
- diallyl trisulfide inhibits the reaction [[Lipopolysaccharides co-treated with Uric Acid] results in increased expression of SQSTM1 protein] (PMID 36796188)
- diallyl trisulfide results in decreased expression of and results in decreased secretion of TGFB1 protein (PMID 20979868)
- diallyl trisulfide inhibits the reaction [Lipopolysaccharides results in increased expression of TLR4 protein] (PMID 25500681)
- diallyl trisulfide inhibits the reaction [Lipopolysaccharides results in increased expression of and results in increased secretion of TNF protein] (PMID 25500681)
- diallyl trisulfide inhibits the reaction [Lipopolysaccharides results in increased expression of TNF mRNA] (PMID 17448272, 25500681)
- diallyl trisulfide inhibits the reaction [Lipopolysaccharides results in increased expression of TNF protein] (PMID 17448272)
- [ethyl 6-(N-(2-chloro-4-fluorophenyl)sulfamoyl)cyclohex-1-ene-1-carboxylate co-treated with diallyl trisulfide] inhibits the reaction [Lipopolysaccharides results in increased expression of TNF mRNA] (PMID 25500681)
- ethyl 6-(N-(2-chloro-4-fluorophenyl)sulfamoyl)cyclohex-1-ene-1-carboxylate promotes the reaction [diallyl trisulfide inhibits the reaction [Lipopolysaccharides results in increased secretion of TNF protein]] (PMID 25500681)
- diallyl trisulfide inhibits the reaction [[Lipopolysaccharides co-treated with Uric Acid] results in increased secretion of and results in increased activity of XDH protein] (PMID 36796188)

Effects on cell and tissue processes:
- diallyl trisulfide results in increased apoptotic process, in Breast, Cell Line, Tumor (PMID 23412769)
- diallyl trisulfide inhibits the reaction [[Lipopolysaccharides co-treated with Uric Acid] results in increased autophagosome assembly], in RAW 264.7 Cells (PMID 36796188)
- [diallyl trisulfide results in increased autophagy] which results in decreased expression of TARDBP protein, in Motor Neurons, Cell Line (PMID 30317421)
- diallyl trisulfide results in decreased cell cycle G2/M phase transition, in Embryo, Mammalian, Fibroblasts (PMID 21616139)
- SHC1 protein affects the reaction [diallyl trisulfide results in decreased cell cycle G2/M phase transition], in Embryo, Mammalian, Fibroblasts (PMID 21616139)
- diallyl trisulfide results in decreased cell population proliferation, in Breast, Cell Line, Tumor (PMID 23412769)
- diallyl trisulfide inhibits the reaction [[Lipopolysaccharides co-treated with Uric Acid] results in increased inflammasome complex assembly], in RAW 264.7 Cells (PMID 36796188)
- diallyl trisulfide inhibits the reaction [[Lipopolysaccharides co-treated with Uric Acid] results in increased inflammasome complex assembly], in Bone Marrow Cells, Macrophages, Cells, Cultured (PMID 36796188)
- diallyl trisulfide inhibits the reaction [[[Lipopolysaccharides co-treated with Uric Acid] results in increased inflammasome complex assembly] promotes the reaction [PYCARD protein binds to CASP1 protein binds to IL1B protein binds to NLRP3 protein]], in RAW 264.7 Cells (PMID 36796188)
- diallyl trisulfide inhibits the reaction [[[Lipopolysaccharides co-treated with Uric Acid] results in increased inflammasome complex assembly] promotes the reaction [PYCARD protein binds to IL1B protein binds to CASP1 protein binds to NLRP3 protein]], in Bone Marrow Cells, Macrophages, Cells, Cultured (PMID 36796188)
- diallyl trisulfide affects iron ion homeostasis, in Embryo, Mammalian, Fibroblasts (PMID 21616139)
- SHC1 protein affects the reaction [diallyl trisulfide affects iron ion homeostasis], in Embryo, Mammalian, Fibroblasts (PMID 21616139)
- [diallyl trisulfide results in increased negative regulation of reactive oxygen species biosynthetic process] which results in decreased abundance of Reactive Oxygen Species, in Motor Neurons, Cell Line (PMID 30317421)
- diallyl trisulfide inhibits the reaction [Lipopolysaccharides results in increased nitric oxide biosynthetic process], in Macrophages, Cell Line (PMID 25500681)
- ethyl 6-(N-(2-chloro-4-fluorophenyl)sulfamoyl)cyclohex-1-ene-1-carboxylate promotes the reaction [diallyl trisulfide inhibits the reaction [Lipopolysaccharides results in increased nitric oxide biosynthetic process]], in Macrophages, Cell Line (PMID 25500681)
- diallyl trisulfide inhibits the reaction [[[Lipopolysaccharides co-treated with Uric Acid] affects nitric oxide metabolic process] which results in increased abundance of Nitric Oxide], in RAW 264.7 Cells (PMID 36796188)
- diallyl trisulfide inhibits the reaction [[[Lipopolysaccharides co-treated with Uric Acid] affects nitric oxide metabolic process] which results in increased abundance of Nitric Oxide], in Bone Marrow Cells, Macrophages, Cells, Cultured (PMID 36796188)
- diallyl trisulfide results in increased positive regulation of autophagy, in Motor Neurons, Cell Line (PMID 30317421)
- diallyl trisulfide results in increased positive regulation of ERK1 and ERK2 cascade, in Esophagus, Cell Line, Tumor (PMID 25974998)
- diallyl trisulfide inhibits the reaction [Lipopolysaccharides results in increased prostaglandin biosynthetic process], in Macrophages, Cell Line (PMID 25500681)
- ethyl 6-(N-(2-chloro-4-fluorophenyl)sulfamoyl)cyclohex-1-ene-1-carboxylate promotes the reaction [diallyl trisulfide inhibits the reaction [Lipopolysaccharides results in increased prostaglandin biosynthetic process]], in Macrophages, Cell Line (PMID 25500681)
- diallyl trisulfide results in increased reactive oxygen species biosynthetic process, in Breast, Cell Line, Tumor (PMID 23412769)
- diallyl trisulfide inhibits the reaction [[[Lipopolysaccharides co-treated with Uric Acid] affects reactive oxygen species metabolic process] which results in increased abundance of Reactive Oxygen Species], in RAW 264.7 Cells, Intracellular Space (PMID 36796188)
- diallyl trisulfide inhibits the reaction [[[Lipopolysaccharides co-treated with Uric Acid] affects reactive oxygen species metabolic process] which results in increased abundance of Reactive Oxygen Species], in RAW 264.7 Cells, Mitochondria (PMID 36796188)
- diallyl trisulfide inhibits the reaction [[Lipopolysaccharides co-treated with Uric Acid] affects regulation of mitochondrial membrane potential], in RAW 264.7 Cells, Mitochondria (PMID 36796188)
- diallyl trisulfide inhibits the reaction [[Lipopolysaccharides co-treated with Uric Acid] affects regulation of mitochondrial membrane potential], in Bone Marrow Cells, Macrophages, Cells, Cultured, Mitochondria (PMID 36796188)
- diallyl trisulfide results in increased regulation of mitochondrial membrane potential, in Motor Neurons, Cell Line, Mitochondria, Mitochondrial Membranes (PMID 30317421)
